MNXR205476: reaction in the MetaNetX namespace

Reaction: NADH + octadecanoyl-CoA = 3-hydroxyoctadecanoyl-CoA + NAD(+)
Not balanced or not checked.
Compounds:
- NADH (MNXM10; chebi:57945), C21H27N7O14P2, charge -2, SMILES NC(=O)C1=CN([C@@H]2O[C@H](COP(=O)([O-])OP(=O)([O-])OC[C@H]3O[C@@H](N4C=NC5=C4N=CN=C5N)[C@H](O)[C@@H]3O)[C@@H](O)[C@H]2O)C=CC1
- octadecanoyl-CoA (MNXM1104352; chebi:57394), C39H66N7O17P3S, charge -4, SMILES CCCCCCCCCCCCCCCCCC(=O)SCCNC(=O)CCNC(=O)[C@H](O)C(C)(C)COP(=O)([O-])OP(=O)([O-])OC[C@H]1O[C@@H](N2C=NC3=C2N=CN=C3N)[C@H](O)[C@@H]1OP(=O)([O-])[O-]
- 3-hydroxyoctadecanoyl-CoA (MNXM1363898; chebi:71408), C39H66N7O18P3S, charge -4, SMILES CCCCCCCCCCCCCCCC(O)CC(=O)SCCNC(=O)CCNC(=O)[C@H](O)C(C)(C)COP(=O)([O-])OP(=O)([O-])OC[C@H]1O[C@@H](N2C=NC3=C2N=CN=C3N)[C@H](O)[C@@H]1OP(=O)([O-])[O-]
- NAD(+) (MNXM8; chebi:57540), C21H26N7O14P2, charge -1, SMILES NC(=O)C1=CC=C[N+]([C@@H]2O[C@H](COP(=O)([O-])OP(=O)([O-])OC[C@H]3O[C@@H](N4C=NC5=C4N=CN=C5N)[C@H](O)[C@@H]3O)[C@@H](O)[C@H]2O)=C1

The same reaction in each source database:
- VMH HMR_3076: Nicotinamide adenine dinucleotide + 3-hydroxyoctadecanoyl-CoA => h + Nicotinamide adenine dinucleotide - reduced + 3-Oxooctadecanoyl-CoA
- VMH HMR_3117: Nicotinamide adenine dinucleotide + 3-hydroxyoctadecanoyl-CoA => h + Nicotinamide adenine dinucleotide - reduced + 3-Oxooctadecanoyl-CoA
